Kinetic measurements of one enzymatic reaction
Homo sapiens: memapsin 2 (EC 3.4.23.46), BACE1 (P56817). Source: Proteolytic activation of recombinant pro-memapsin 2 (pro-beta-secretase) studied with new fluorogenic substrates (PMID 11015226).
  forward direction; recombinant; pH 4.5, 37 °C; kcat/Km(((7-methoxycoumarin-4-yl)acetyl)-Ser-Glu-Val-Asn-Leu-Asp-Ala-Glu-Phe-Lys(2,4-dinitrophenyl)) 933.3 ± 133.3 M^-1 s^-1, kcat 0.004167 ± 0.0006667 s^-1, Km(((7-methoxycoumarin-4-yl)acetyl)-Ser-Glu-Val-Asn-Leu-Asp-Ala-Glu-Phe-Lys(2,4-dinitrophenyl)) 4.5e-06 ± 1.4e-06 M
  forward direction
  forward direction; inhibited by OM99-2

Reaction: H2O + ((7-methoxycoumarin-4-yl)acetyl)-Ser-Glu-Val-Asn-Leu-Asp-Ala-Glu-Phe-Lys(2,4-dinitrophenyl) <-> Asp-Ala-Glu-Phe-Lys(2,4-dinitrophenyl) + ((7-methoxycoumarin-4-yl)acetyl)-Ser-Glu-Val-Asn-Leu (SABIO-RK)